MNXR136822: 3,4-dihydroxyphenylpropionate coa ligase

Reaction: diphosphate + AMP + 3,4-dihydroxyphenylpropionyl-coa = 3-(3,4-dihydroxyphenyl)propanoate + ATP + CoA
Not balanced or not checked.
Compounds:
- diphosphate (MNXM11; chebi:33019), HO7P2, charge -3, SMILES [H]OP(=O)([O-])OP(=O)([O-])[O-]
- AMP (MNXM728294; chebi:456215), C10H12N5O7P, charge -2, SMILES NC1=NC=NC2=C1N=CN2[C@@H]1O[C@H](COP(=O)([O-])[O-])[C@@H](O)[C@H]1O
- 3,4-dihydroxyphenylpropionyl-coa (MNXM9957; seedM:cpd16659)
- 3-(3,4-dihydroxyphenyl)propanoate (MNXM3476; chebi:58744), C9H9O4, charge -1, SMILES O=C([O-])CCC1=CC=C(O)C(O)=C1
- ATP (MNXM3; chebi:30616), C10H12N5O13P3, charge -4, SMILES NC1=NC=NC2=C1N=CN2[C@@H]1O[C@H](COP(=O)([O-])OP(=O)([O-])OP(=O)([O-])[O-])[C@@H](O)[C@H]1O
- CoA (MNXM727276; chebi:57287), C21H32N7O16P3S, charge -4, SMILES CC(C)(COP(=O)([O-])OP(=O)([O-])OC[C@H]1O[C@@H](N2C=NC3=C2N=CN=C3N)[C@H](O)[C@@H]1OP(=O)([O-])[O-])[C@@H](O)C(=O)NCCC(=O)NCCS

The same reaction in each source database:
- ModelSEED rxn12227 (3,4-dihydroxyphenylpropionate coa ligase; RXNIM-6210): ATP + CoA + Dihydrocaffeic acid = PPi + AMP + 3,4-dihydroxyphenylpropionyl-coa
